# A-kinase anchor protein 8-like protein
KEGG ortholog K15978
Symbol: AKAP8L, HA95

[Functional classification]
- KEGG Orthology (KO) > Not Included in Pathway or Brite > Unclassified: signaling and cellular processes > Others

[Genes in model organisms]
- Homo sapiens (human): AKAP8L
- Mus musculus (house mouse): Akap8l
- Rattus norvegicus (rat): Akap8l
- Danio rerio (zebrafish): akap8l

[References]
- Westberg C et al. A novel shuttle protein binds to RNA helicase A and activates the retroviral constitutive transport element. J Biol Chem 275:21396-401 (2000) doi:10.1074/jbc.M909887199
- Orstavik S et al. Identification, cloning and characterization of a novel nuclear protein, HA95, homologous to A-kinase anchoring protein 95. Biol Cell 92:27-37 (2000) doi:10.1016/S0248-4900(00)88761-4
